Curated lipid reactions of one Homo sapiens enzyme (SwissLipids):

1. 1,2-diacyl-sn-glycero-3-phospho-1D-myo-inositol => 1,2-diacyl-sn-glycero-3-phospho-1D-myo-inositol (RHEA:38692)
2. 1,2-diacyl-sn-glycero-3-phosphocholine => 1,2-diacyl-sn-glycero-3-phosphocholine (RHEA:38572)

The entry described above is PITPNA (Phosphatidylinositol transfer protein alpha isoform, Q00169), Homo sapiens.